# DAG1 regulon

Organism: Arabidopsis thaliana
Source: ATRM (Arabidopsis Transcriptional Regulatory Map)

Repressed targets (1):
- GA3OX1 (AT1G15550), gibberellin 3-oxidase 1: PMID 19874540

Regulator gene: AT3G61850, Dof-type zinc finger DNA-binding family protein
